Caption: Expression changes of genes involved in central metabolic pathways during the fast-growing phase in K. marxianus and S. cerevisiae. The color of a box nearby a gene indicates the change of its expression during the fast-growing phase in K. marxianus (KM) and S. cerevisiae (SC). In the case of K. marxianus, expression levels of genes at 12 h after culturing were compared with those at 6 h and changes in expression levels were calculated as GFOLD values. Similarly, expression levels of S. cerevisiae genes at 24 h were compared with those at 12 h. Color bars corresponding to GFOLD values were shown on the top. Hollow arrow, arrow filled with slant pattern and blue solid arrow represent generally downregulated pathway, unchanged pathway and upregulated pathway, respectively.
Paper: Comparative Genomic and Transcriptomic Analysis Reveals Specific Features of Gene Regulation in Kluyveromyces marxianus. Yao Yu, et al. Front Microbiol. 2021;12:598060. PMC7953160, F6
Pathway figure: Expression changes of genes involved in central metabolic pathways during the fast-growing phase in K
